AP1B1+AP1G1+AP1M1+AP1S1
Organism: Homo sapiens
Identifier: complex of O43747_P61966_Q10567_Q9BXS5

Regulation collected from pathway and interaction resources:
- RAB32 (Ras-related protein Rab-32) activates AP1B1+AP1G1+AP1M1+AP1S1 [SIGNOR; PMID 23247405]
- RAB38 (Ras-related protein Rab-38) activates AP1B1+AP1G1+AP1M1+AP1S1 [SIGNOR; PMID 23247405]

Intercellular roles and location: intracellular